Caption: Gut microbiome–associated mechanism of ADA therapy response. The abundance of the five genera (Barnesiella, Anaerostipes, Tyzzerella, Lachnoclostridium, and Lachnospiraceae_unclassified) were increased in the responsive group when compared with their nonresponsive counterparts, while a higher abundance of pathogenic bacteria (Escherichia–Shigella) was observed in the nonresponsive group than in its responsive counterpart. The gene bglX encoding β-glucosidase and gph encoding phosphoglycolate phosphatase are both activated during ADA treatment, facilitating starch and sucrose metabolism and glyoxylate and dicarboxylate metabolism, respectively, thus contributing to ADA efficacy synergistically. Conversely, the enrichment of ABC.FEV.A, ABC.FEV.P, and ABC.FEV.S, which encode iron complex transport system proteins (i.e. ATP-binding protein, permease protein, and substrate-binding protein, respectively), alleviates ADA response in patients with CD via the pathway of ABC transporters.
Paper: Distinct alterations of fecal microbiota refer to the efficacy of adalimumab in Crohn’s disease. Liang Chen, et al. Front Pharmacol. 2022;13:913720. PMC9410713, F7
Pathway figure: Distinct alterations of fecal microbiota refer to the efficacy of adalimumab in Crohn’s disease
